Organism: Bos taurus
Source: PhosphoSitePlus kinase-substrate dataset
Notation: residue and position, then seven residues on each side, with modifiable residues in lower case

Substrates (2):
- SYN1 (synapsin I): S568 PQATRQTsVSGQAPP (in vitro, rat kinase); S605 AGPTRQAsQAGPMPR (in vitro, rat kinase)
- KCNMA1 (potassium calcium-activated channel subfamily M alpha 1): T139 PVDEKEEtVAAEVGW (in vitro, rat kinase)

Kinase: Camk2a (calcium/calmodulin dependent protein kinase II alpha)
